RHEA:81335: UDP-alpha-D-galactofuranose(out) + UMP(in) = UDP-alpha-D-galactofuranose(in) + UMP(out)

Left side:
- UDP-alpha-D-galactofuranose [UDP-α-D-galactofuranose(2−)] (outside): CHEBI:66915; formula C15H22N2O17P2, charge -2; SMILES O=c1ccn([C@@H]2O[C@H](COP(=O)([O-])OP(=O)([O-])O[C@H]3O[C@@H]([C@H](O)CO)[C@H](O)[C@H]3O)[C@@H](O)[C@H]2O)c(=O)[nH]1
- UMP [uridine 5'-monophosphate(2−)] (inside): CHEBI:57865; formula C9H11N2O9P, charge -2; SMILES O=c1ccn([C@@H]2O[C@H](COP(=O)([O-])[O-])[C@@H](O)[C@H]2O)c(=O)[nH]1
Right side:
- UDP-alpha-D-galactofuranose [UDP-α-D-galactofuranose(2−)] (inside): CHEBI:66915; formula C15H22N2O17P2, charge -2; SMILES O=c1ccn([C@@H]2O[C@H](COP(=O)([O-])OP(=O)([O-])O[C@H]3O[C@@H]([C@H](O)CO)[C@H](O)[C@H]3O)[C@@H](O)[C@H]2O)c(=O)[nH]1
- UMP [uridine 5'-monophosphate(2−)] (outside): CHEBI:57865; formula C9H11N2O9P, charge -2; SMILES O=c1ccn([C@@H]2O[C@H](COP(=O)([O-])[O-])[C@@H](O)[C@H]2O)c(=O)[nH]1
Reaction SMILES (left to right): [H][C@@]1([C@H](O)CO)O[C@H](OP(=O)([O-])OP(=O)([O-])OC[C@H]2O[C@@H](N3C=CC(=O)NC3=O)[C@H](O)[C@@H]2O)[C@H](O)[C@H]1O.O=C1C=CN([C@@H]2O[C@H](COP(=O)([O-])[O-])[C@@H](O)[C@H]2O)C(=O)N1>>[H][C@@]1([C@H](O)CO)O[C@H](OP(=O)([O-])OP(=O)([O-])OC[C@H]2O[C@@H](N3C=CC(=O)NC3=O)[C@H](O)[C@@H]2O)[C@H](O)[C@H]1O.O=C1C=CN([C@@H]2O[C@H](COP(=O)([O-])[O-])[C@@H](O)[C@H]2O)C(=O)N1
Status: approved, transport across a membrane, chemically balanced.

Literature: PMID:26526354, PMID:19840949
